# Ffar2, free fatty acid receptor 2 (Mus musculus)

Lipid-related gene in the LIPID MAPS Proteome Database (LMP004490). Gene ID 233079. UniProt Q8VCK6.

Synonyms: GPCR43; Gpr43
Map Location: 7 B1 7
Disruption Phenotype: Knockout mice display altered protective intestinal inflammatory and immune responses but no gross developmental defects. {ECO:0000269 PubMed:18499755, ECO:0000269 PubMed:19865172, ECO:0000269 PubMed:23665276}.
Function: G protein-coupled receptor that is activated by a major product of dietary fiber digestion, the short chain fatty acids (SCFAs), and that plays a role in the regulation of whole-body energy homeostasis and in intestinal immunity. In omnivorous mammals, the short chain fatty acids acetate, propionate and butyrate are produced primarily by the gut microbiome that metabolizes dietary fibers. SCFAs serve as a source of energy but also act as signaling molecules. That G protein-coupled receptor is probably coupled to the pertussis toxin-sensitive, G(i/o)-alpha family of G proteins but also to the Gq family (PubMed:23589301). Its activation results in the formation of inositol 1,4,5- trisphosphate, the mobilization of intracellular calcium, the phosphorylation of the MAPK3/ERK1 and MAPK1/ERK2 kinases and the inhibition of intracellular cAMP accumulation. May play a role in glucose homeostasis by regulating the secretion of GLP-1, in response to short-chain fatty acids accumulating in the intestine (PubMed:22190648, PubMed:23589301). May also regulate the production of LEP/Leptin, a hormone acting on the central nervous system to inhibit food intake (PubMed:20399779). Finally, may also regulate whole-body energy homeostasis through adipogenesis regulating both differentiation and lipid storage of adipocytes (PubMed:16123168, PubMed:23589301). In parallel to its role in energy homeostasis, may also mediate the activation of the inflammatory and immune responses by SCFA in the intestine, regulating the rapid production of chemokines and cytokines (PubMed:23665276). May also play a role in the resolution of the inflammatory response and control chemotaxis in neutrophils (PubMed:19917676, PubMed:19865172). In addition to SCFAs, may also be activated by the extracellular lectin FCN1 in a process leading to activation of monocytes and inducing the secretion of interleukin-8/IL-8 in response to the presence of microbes. {ECO:0000269 PubMed:12684041, ECO:0000269 PubMed:16123168, ECO:0000269 PubMed:18499755, ECO:0000269 PubMed:19865172, ECO:0000269 PubMed:19917676, ECO:0000269 PubMed:20399779, ECO:0000269 PubMed:22190648, ECO:0000269 PubMed:23589301, ECO:0000269 PubMed:23665276}.
Induction: During differentiation of leukocytes. This induction is STAT3-dependent. Up-regulated in adipose tissues by high-fat diet. {ECO:0000269 PubMed:12393494, ECO:0000269 PubMed:16123168}.
Similarity: Belongs to the G-protein coupled receptor 1 family. {ECO:0000255 PROSITE-ProRule:PRU00521}.
Subcellular Location: Cell membrane {ECO:0000305}; Multi-pass membrane protein {ECO:0000305}.
Subunit: Interacts with FCN1 (via Fibrinogen C-terminal domain). {ECO:0000250}.
Tissue Specificity: Highly expressed in hematopoietic tissues, such as spleen and bone marrow, with highest levels in a subset of immune cells, including monocytes or neutrophils. Expressed in adipose tissues with high expression in differentiating adipocytes. Expressed by intestinal endocrine cells. {ECO:0000269 PubMed:12393494, ECO:0000269 PubMed:16123168, ECO:0000269 PubMed:22190648}.
KEGG pathways: cAMP signaling pathway
Reactome pathways: Free fatty acid receptors
GO function: G-protein coupled receptor activity (IDA); lipid binding (IEA)
GO process: cell surface pattern recognition receptor signaling pathway (ISS); cellular response to fatty acid (IDA); fat cell differentiation (IMP); glucose homeostasis (IDA); G-protein coupled receptor signaling pathway (IDA); leukocyte chemotaxis involved in inflammatory response (IMP); lipid storage (IDA); mucosal immune response (IMP); positive regulation of acute inflammatory response to non-antigenic stimulus (IMP); positive regulation of chemokine production (IMP); positive regulation of cytokine production involved in immune response (IMP); positive regulation of interleukin-8 secretion (ISS); regulation of acute inflammatory response (IMP); regulation of peptide hormone secretion (IDA)
GO component: cell projection (IEA); integral component of membrane (IEA); plasma membrane (ISS)
Domains: G protein-coupled receptor 40-related receptor; G protein-coupled receptor, rhodopsin-like; GPCR, rhodopsin-like, 7TM